H2AP (Homo sapiens): relations recorded in Comparative Toxicogenomics Database

H2AP is affected by benzo[a]pyrene [PMID 27901495]; leflunomide [PMID 28988120]; sunitinib [PMID 31533062].